Organism: Homo sapiens

Steps (the source gives no order):

Reaction 1: HHIP binds Hedgehog
Inputs: HHIP [ciliary membrane] + Hh-Npp [extracellular region]
Outputs: Hh-Npp:HHIP [ciliary membrane]
HHIP is a Hh-binding transmembrane protein that antagonizes Hh signaling by sequestering the ligand away from PTCH. HHIP is also a downstream target gene of Hh signaling, establishing a negative feedback loop that limits the extent of signaling (Chuang et al, 1999; Chuang et al, 2003; Bosanac et al, 2009; Bishop et al, 2009: Holtz et al, 2013). HHIP binds to all three Hh ligands, and also exists in a secreted form, which also sequesters ligand (Chuang et al, 1999; Coulombe et al, 2004). HHIP expression is altered in some cancers that show upregulated Hh signaling (Olsen et al, 2004; Tada et al, 2008; Tojo et al, 2002).
Where:
  Hh-Npp = any of SHH(34-?), DHH(23-?), IHH
  Hh-Npp:HHIP = complex of HHIP, Hh-Npp
References, PMID: 12569124, 18559595, 15019948, 11841368, 19561611, 19561609, 15294024, 10050855, 23900540

Reaction 2: Hh-Npp binds CDON and PTCH
Inputs: CDON [plasma membrane] + Hh-Npp [extracellular region] + PTCH1 [ciliary membrane]
Outputs: Hh-Npp:CDON:PTCH [ciliary membrane]
CDON is a transmembrane glycoprotein that binds directly to Hh ligand and is required in conjunction with PTCH, BOC and GAS1 to promote Hh signaling (Tenzen et al, 2006; McLellan et al, 2008; Kavran et al, 2010; Bae et al, 2011; reviewed in Beachy et al, 2010; Sanchez-Arrones et al, 2012). Conserved fibronectin type III repeats in the extracellular region of CDON and BOC are required for interaction with both Hh ligand and the PTCH receptor and also for interactions between BOC, CDON and GAS1 (Okada et al, 2006; Izzi et al, 2011; Bae et al, 2011). The manner in which each of these co-receptors interact and contribute to Hh signaling is not fully elucidated, but knockout of all three is required to abrogate Hh signaling in mice (Allen et al, 2007; Allen et al, 2011; Izzi et al, 2011; reviewed in Sanchez-Arrones et al, 2012).
Where:
  Hh-Npp:CDON:PTCH = complex of CDON, Hh-Npp, PTCH1
References, PMID: 20844013, 21664576, 16647304, 18794898, 17504941, 21664577, 22326621, 17086203, 21802063, 20519495

Reaction 3: Hh-Npp binds BOC:PTCH1
Inputs: BOC:PTCH1 [ciliary membrane] + Hh-Npp [extracellular region]
Outputs: Hh-Npp:BOC:PTCH1 [ciliary membrane]
Hh pathway activation depends upon the binding of Hh ligand to the PTCH transmembrane receptor (Chen and Struhl, 1996; Marigo et al, 1996; Stone et al, 1996). Ligand binding relieves the PTCH-dependent inhibition of SMO, allowing SMO to concentrate in the primary cilium and promoting the accumulation of the full-length form of the GLI transcriptional proteins (reviewed in Briscoe and Therond, 2013). PTCH also binds constitutively to the transmembrane protein BOC (brother of CDO), one of three vertebrate co-receptors required for Hh signaling in mice (Izzi et al, 2011; Allen et al, 2011; reviewed in Sanchez-Arrones et al, 2012). BOC interacts with PTCH through the first and second of the BOC fibronectin type 3 (FNIII) repeats, and with SHH through the third FNIII repeat, suggesting the formation of a ternary complex in the presence of ligand (Okada et al, 2006; Izzi et al, 2011). Although GAS1 similarly binds to both PTCH and Hh, it is not co-immunoprecipitated with BOC, suggesting the formation of separate receptor:co-receptor complexes (Izzi et al, 2011; Allen et al, 2011; reviewed in Briscoe and Therond, 2013).
Where:
  BOC:PTCH1 = complex of BOC, PTCH1
  Hh-Npp:BOC:PTCH1 = complex of BOC:PTCH1, Hh-Npp
References, PMID: 8906794, 21664576, 21664577, 22326621, 17086203, 8906787, 8898207, 23719536

Reaction 4: Hh-Npp binds GAS1 and PTCH
Inputs: Hh-Npp [extracellular region] + PTCH1 [ciliary membrane] + GAS1 [plasma membrane]
Outputs: Hh-Npp:GAS1:PTCH [ciliary membrane]
GAS1 is a vertebrate-specific Hh coreceptor that binds directly to Hh ligand to promote signaling (Martinelli and Fan, 2007; McLellan et al, 2008; Izzi et al, 2011; Pineda-Alvarez et al, 2012). GAS1 interacts directly with PTCH as well as BOC and CDON and contributes in an unclearly defined manner to Hh signal transduction (Martinelli and Fan, 2007; Allen et al, 2007; Izzi et al, 2011; Allen et al, 2011; reviewed in Sanchez-Arrones et al, 2012).
Where:
  Hh-Npp:GAS1:PTCH = complex of Hh-Npp, PTCH1, GAS1
References, PMID: 21664576, 18794898, 17504941, 21842183, 21664577, 17504940, 22326621

Genes (8): BOC, CDON, DHH, GAS1, HHIP, IHH, PTCH1, SHH

Name of the pathway: Ligand-receptor interactions
Reactome R-HSA-5632681

Part of: Hedgehog 'on' state

Repression of Hh signaling in the absence of ligand depends on the transmembrane receptor protein Patched (PTCH), which inhibits Smoothened (SMO) activity by an unknown mechanism. This promotes the proteolytic processing and/or degradation of the GLI family of transcription factors and maintains the pathway in a transcriptionally repressed state (reviewed in Briscoe and Therond, 2013). In the absence of ligand, PTCH is localized in the cilium, while SMO is largely concentrated in intracellular compartments. Upon binding of Hh to the PTCH receptor, PTCH is endocytosed, relieving SMO inhibition and allowing it to accumulate in the primary cilium (Marigo et al, 1996; Chen and Struhl, 1996; Stone et al, 1996; Rohatgi et al, 2007; Corbit et al, 2005; reviewed in Goetz and Anderson, 2010). In the cilium, SMO is activated by an unknown mechanism, allowing the full length transcriptional activator forms of the GLI proteins to accumulate and translocate to the nucleus, where they bind to the promoters of Hh-responsive genes (reviewed in Briscoe and Therond, 2013).
In addition to PTCH, three additional membrane proteins have been shown to bind Hh and to be required for Hh-dependent signaling in vertebrates: CDON (CAM-related/downregulated by oncogenes), BOC (brother of CDO) and GAS1 (growth arrest specific 1) (Yao et al, 2006; Okada et al, 2006; Tenzen et al, 2006; McLellan et al, 2008; reviewed in Kang et al, 2007; Beachy et al, 2010; Sanchez-Arrones et al, 2012). CDON and BOC, homologues of Drosophila Ihog and Boi respectively, are evolutionarily conserved transmembrane glycoproteins that have been shown to bind both to Hh ligand and to the canonical receptor PTCH to promote Hh signaling (Okada et al, 2006; Yao et al, 2006; Tenzen et al, 2006, McLellan et al, 2008; Izzi et al, 2011; reviewed in Sanchez-Arrones et al, 2012). Despite the evolutionary conservation, the mode of ligand binding by CDON/Ihog and BOC/Boi is distinct in vertebrates and invertebrates. High affinity ligand-binding by CDON and BOC requires Ca2+, while invertebrate ligand-binding is heparin-dependent (Okada et al, 2006; Tenzen et al, 2006; McLellan et al, 2008; Yao et al, 2006; Kavran et al, 2010). GAS1 is a vertebrate-specific GPI-anchored protein that similarly binds both to Hh ligand and to the PTCH receptor to promote Hh signaling (Martinelli and Fan, 2007; Izzi et al, 2011; reviewed in Kang et al, 2007). CDON, BOC and GAS1 have partially overlapping but not totally redundant roles, and knock-out of all three is required to abrogate Hh signaling in mice (Allen et al, 2011; Izzi et al, 2011; reviewed in Briscoe and Therond, 2013).
References, PMID: 20844013, 17848687, 8906794, 21664576, 17641202, 16647304, 16136078, 17086203, 23719536, 20519495, 20395968, 16630821, 18794898, 21664577, 22326621, 17504940, 8906787, 8898207